Organisms with evidence: not recorded in this copy
Source: MetaCyc

Reactions in order:
1. a glucuronoarabinoxylan => D-xylopyranose + L-arabinofuranose + D-glucuronate
   no enzyme is linked to this step in the database

Pathway name: glucuronoarabinoxylan degradation

Identifier: PWY-6813
Pathway class: Glycan Pathways; Polysaccharide Degradation
Expected taxonomic range: Fungi; Bacteria
